Organism: Arabidopsis thaliana
Source: ATRM (Arabidopsis Transcriptional Regulatory Map)

Activated targets (1):
- FLC (AT5G10140), K-box region and MADS-box transcription factor family protein: PMID 17908157, 17138694

Regulon: FES1 regulon
Regulator gene: AT2G33835, Zinc finger C-x8-C-x5-C-x3-H type family protein
